MNXR204777: reaction in the MetaNetX namespace

Reaction: NADH + acetyl-CoA + 4,7,10,13-hexadecatetraenoylcoa + H(+) + H2O2 = (6Z,9Z,12Z,15Z)-octadecatetraenoyl-CoA + CoA + O2 + NAD(+) + H2O
Mass and charge balanced.
Compounds:
- NADH (MNXM10; chebi:57945), C21H27N7O14P2, charge -2, SMILES NC(=O)C1=CN([C@@H]2O[C@H](COP(=O)([O-])OP(=O)([O-])OC[C@H]3O[C@@H](N4C=NC5=C4N=CN=C5N)[C@H](O)[C@@H]3O)[C@@H](O)[C@H]2O)C=CC1
- acetyl-CoA (MNXM1104266; chebi:57288), C23H34N7O17P3S, charge -4, SMILES CC(=O)SCCNC(=O)CCNC(=O)[C@H](O)C(C)(C)COP(=O)([O-])OP(=O)([O-])OC[C@H]1O[C@@H](N2C=NC3=C2N=CN=C3N)[C@H](O)[C@@H]1OP(=O)([O-])[O-]
- 4,7,10,13-hexadecatetraenoylcoa (MNXM1560285; vmhM:4hexdtetcoa), C37H54N7O17P3S, charge -4, SMILES CC/C=C/C/C=C/C/C=C/C/C=C/CCC(=O)SCCN=C([O-])CCN=C([O-])[C@@H](O)C(C)(C)COP(=O)(O)OP(=O)(O)OC[C@@H]1O[C@H](N2C=NC3=C(N)N=CN=C32)[C@@H](O)[C@H]1OP(=O)([O-])[O-]
- H(+) (MNXM1; mnx:PROTON), H, charge 1, SMILES [H+]
- H2O2 (MNXM732620; chebi:16240), H2O2, charge 0, SMILES [H]OO[H]
- (6Z,9Z,12Z,15Z)-octadecatetraenoyl-CoA (MNXM1103967; chebi:71489), C39H58N7O17P3S, charge -4, SMILES CC/C=C\C/C=C\C/C=C\C/C=C\CCCCC(=O)SCCNC(=O)CCNC(=O)[C@H](O)C(C)(C)COP(=O)([O-])OP(=O)([O-])OC[C@H]1O[C@@H](N2C=NC3=C2N=CN=C3N)[C@H](O)[C@@H]1OP(=O)([O-])[O-]
- CoA (MNXM727276; chebi:57287), C21H32N7O16P3S, charge -4, SMILES CC(C)(COP(=O)([O-])OP(=O)([O-])OC[C@H]1O[C@@H](N2C=NC3=C2N=CN=C3N)[C@H](O)[C@@H]1OP(=O)([O-])[O-])[C@@H](O)C(=O)NCCC(=O)NCCS
- O2 (MNXM735438; chebi:15379), O2, charge 0, SMILES O=O
- NAD(+) (MNXM8; chebi:57540), C21H26N7O14P2, charge -1, SMILES NC(=O)C1=CC=C[N+]([C@@H]2O[C@H](COP(=O)([O-])OP(=O)([O-])OC[C@H]3O[C@@H](N4C=NC5=C4N=CN=C5N)[C@H](O)[C@@H]3O)[C@@H](O)[C@H]2O)=C1
- H2O (WATER; mnx:WATER), H2O, charge 0, SMILES [H]O[H]

The same reaction in each source database:
- VMH FAOXC184C164x: Nicotinamide adenine dinucleotide + Coenzyme A + O2 + Water + stearidonyl coenzyme A => h + Nicotinamide adenine dinucleotide - reduced + Acetyl-CoA + Hydrogen peroxide + 4,7,10,13-hexadecatetraenoylcoa
